# Cbp1p/Pet309p complex
Organism: Saccharomyces cerevisiae S288C
Source: CYC2008 curated catalogue

Subunits:
- CBP1
- PET309

Method: Affinity Capture-MS
References: PMID 15047869